betaxanthin biosynthesis (via dopamine)

Source: MetaCyc pathway diagram

Processes:
1. H+ + H2O + miraxanthin V => betalamate + dopamine
2. H+ + L-dopa => dopamine + CO2
   catalysed by: dopa decarboxylase / tyrosine decarboxylase; AADC; tyrosine decarboxylase / dopa decarboxylase

Identifier: PWY-5403
